CycloProvera
Homo sapiens, Comparative Toxicogenomics Database, MeSH C034528

CycloProvera results in decreased expression of protein:
- F7, PROC (PMID 14561536)
